Ocrl (MGI:MGI:109589)
GO-CAM causal activity model. Organism: Mus musculus.

Annotated activities:
- Ocrl acts causally upstream of or within in utero embryonic development [genetic interaction: PMID 20195868]
- Ocrl acts causally upstream of or within phosphatidylinositol dephosphorylation [direct assay: PMID 9593760]
- Ocrl has phosphatidylinositol-4,5-bisphosphate 5-phosphatase activity [direct assay: PMID 9593760]
Other statements:
- Ocrl (located in Golgi apparatus) [sequence similarity: PMID 9593760]